WDR3 (Homo sapiens): relations recorded in Comparative Toxicogenomics Database
Gene-to-gene relations here were derived automatically, often by joining two papers through a shared chemical. They need not mean that one gene acts on the other.

WDR3 is affected by 17beta-estradiol [PMID 23019147, 31614463]; 2,3,7,8-tetrachlorodibenzodioxine [PMID 21570461, 22298810]; CGP 52608 [PMID 28238834]; FR900359 [PMID 37730182]; Resveratrol [PMID 23557933]; aflatoxin B1 [PMID 27153756]; all-trans-retinoic acid [PMID 33167477]; alpha phellandrene [PMID 25075043]; azoxystrobin [PMID 33512557]; benzo[a]pyrene [PMID 20064835, 27901495]; benzo[a]pyrene diol epoxide I [PMID 26238291]; bisphenol A [PMID 22574217, 25181051, 34947998]; cadmium atom [PMID 35301059]; caffeine [PMID 35688186]; cisplatin [PMID 27594783]; copper(II) sulfate [PMID 19549813]; coumarin [PMID 35688186]; diazinon [PMID 22964155]; dicrotophos [PMID 28302478]; ethyl methanesulfonate [PMID 23649840]; folic acid [PMID 21867686]; formaldehyde [PMID 23649840]; genistein [PMID 23019147]; hydrogen peroxide [PMID 20044591]; ivermectin [PMID 32959892].
WDR3 is affected by menadione [PMID 20044591]; methyl methanesulfonate [PMID 23649840]; paracetamol [PMID 22230336]; perfluorononanoic acid [PMID 32588087]; picoxystrobin [PMID 33512557]; progesterone [PMID 18037150]; ribonucleotide; rotenone [PMID 33512557]; silicon dioxide [PMID 25895662]; sodium arsenite [PMID 17879257]; sulindac [PMID 11906190]; valproic acid [PMID 29154799].
WDR3 is in a complex with RORA.